MNXR203781: reaction in the MetaNetX namespace

Reaction: a 6-(alpha-D-glucosaminyl)-1-(1,2-diacyl-sn-glycero-3-phospho)-1D-myo-inositol + hexadecanoyl-CoA = a 2-hexadecanoyl-6-alpha-D-glucosaminy-1-(1,2-diacyl-sn-glycero-3-phospho)-1D-myo-inositol + CoA
Mass and charge balanced.

The same reaction in each source database:
- Rhea 83759: a 6-(alpha-D-glucosaminyl)-1-(1,2-diacyl-sn-glycero-3-phospho)-1D-myo-inositol + hexadecanoyl-CoA = a 2-hexadecanoyl-6-alpha-D-glucosaminy-1-(1,2-diacyl-sn-glycero-3-phospho)-1D-myo-inositol + CoA
